Innate antiviral immune responses during viral infection
The Different Tactics of Foot-and-Mouth Disease Virus to Evade Innate Immunity. Gisselle N. Medina, et al. Front Microbiol. 2018;9:2644. PMC6241212, FIGURE 2

Innate antiviral immune responses during viral infection. Upon viral infection, viral RNA is detected by cytosolic RLRs (RIG-I, MDA-5 or LGP2) and/or membrane bound TLRs, triggering a signal transduction cascade that culminates in the transcription of innate molecules including IFN, pro-inflammatory cytokines and ISGs. Cytosolic RNA is detected by RIG-I, MDA5 and presumably LGP2. RIG-I recognizes RNAs containing 5′ppp and panhandle-like secondary structures. MDA5 recognizes dsRNA. LGP2 might regulate the functions of RIG-I and MDA5. Interaction of RIG-I and MDA5 RNA exposes their CARD domains. RIG-I is subsequently ubiquitinated with unanchored K63-linked Ub chains. MDA5 stacks along dsRNA and form helical filaments. Discrete CARD oligomers (with or without Ub) align on CARD domains of mitochondrial MAVS inducing its polymerization. Endosomal RNAs are detected by TLR3 or TLR7/8, which interact with adaptor proteins TRIF and MyD88, respectively. MyD88 uses other adaptors, IRAK1/4 to allow for interaction with TRAF proteins. Polymerization of MAVS or conformational changes on TRIF and MyD88/IRAK1/4 recruit E3 ligases, mainly TRAF3 and TRAF6. These E3 ligases synthesize poly-Ub that are sensed by NEMO to recruit TBK1 or IKK. NEMO/TBK1 complexes lead mainly to phosphorylation of IRF3/7 (although IRF1 or IRF5 might also be phosphorylated). Phosphorylated IRFs dimerize and translocate to the nucleus. The IKK complex phosphorylates IκB causing its degradation and detachment of NF-κB which then translocates to the nucleus. The same IKK complex can phosphorylate IRF7. Nuclear homo and heterodimers of IRF3 and IRF7 bind to the IFNβ promoter to stimulate its transcription. Nuclear NF-κB binds the IFNβ promoter but also promoters of many proinflammatory cytokines such as TNFα, IL-1, etc. Binding of dimers of phosphorylated IRF7 is essential for the expression of IFNα. In parallel, E3 ligases can activate MAPK3 and subsequently other kinases including ERK1/2 and JNK which phosphorylate the components of the AP1 heterodimer followed by translocation to the nucleus to cooperate with the induction of IFNβ transcription. Secreted IFN can act in an autocrine and paracrine manner by binding to its receptor (IFNR). Upon binding JAKs (JAK1 and TYK2) are activated to phosphorylate the IFNAR receptor, also allowing for JAK dependent phosphorylation of STAT1 and STAT2 (although other STATs may also be affected). Heterodimers of STAT1/2 interact with IRF9 to form the ISGF3G complex which translocate to the nucleus and binds DNA to drive the expression of over 300 ISGs, many of which display antiviral activity. Homodimers of STAT1 translocate to the nucleus and mainly enhance transcription of proinflammatory cytokines. Many proteins of the pathway (RIG-I, MDA5, MAVS, TRAF3/6, MyD88, and IRF3/7/1/5) are targets for deUbiquitination and/or deISGylation and serve as negative regulators of the IFN signaling pathway. For instance, USP18 remove ISG15 from ISG15-conjugated substrates by cleaving the isopeptide bond between ISG15 and its targeted substrate. Other negative regulators of IFN signaling include SOCS and PIAS. Formation of SGs and activation of autophagy can be detected during innate immunity signaling responses.

Automatic matches of the figure's words to Homo sapiens gene names (unchecked): ISG15, TLR3, TYK2, USP18, STAT2, STAT1, TLR7, TLR9, MAVS, TRAF6, TRAF3, TANK, IK, IRF9, IFNG, MX1, TLR8
